Pathway figure: New insights into the biosynthesis of fosfazinomycin
Paper: New insights into the biosynthesis of fosfazinomycin †Electronic supplementary information (ESI) available: Supplementary figures, molecular biology processes, enzyme purifications, and synthetic procedures for the preparation of substrates and standards and their spectroscopic characterization. See DOI: 10.1039/c6sc01389a . Zedu Huang, et al. Chem Sci. 2016 Aug 1;7(8):5219-5223. PMC5215806, S2

Caption: . Proposed biosynthetic pathway of fosfazinomycin A. Solid blue arrows indicate steps that have been reconstituted in this or a previous study; dashed red arrows are proposed and the potential proteins catalyzing these steps are indicated. PEP, phosphoenolpyruvate.
